RHEA:53916: an acyl-CoA + L-lysyl-[protein] = N(6)-acyl-L-lysyl-[protein] + CoA + H(+)

Participants:
- an acyl-CoA [acyl-CoA(4−)]: CHEBI:58342; formula C22H31N7O17P3SR, charge -4; SMILES [1*]C(=O)SCCNC(=O)CCNC(=O)[C@H](O)C(C)(C)COP(=O)([O-])OP(=O)([O-])OC[C@H]1O[C@@H](n2cnc3c(N)ncnc32)[C@H](O)[C@@H]1OP(=O)([O-])[O-]
- L-lysyl-[protein]: GENERIC:9752; reactive part L-lysine residue (CHEBI:29969)
- N(6)-acyl-L-lysyl-[protein]: GENERIC:13709; reactive part N(6)-acyl-L-lysine residue (CHEBI:137967)
- CoA [coenzyme A(4−)]: CHEBI:57287; formula C21H32N7O16P3S, charge -4; SMILES CC(C)(COP(=O)([O-])OP(=O)([O-])OC[C@H]1O[C@@H](n2cnc3c(N)ncnc32)[C@H](O)[C@@H]1OP(=O)([O-])[O-])[C@@H](O)C(=O)NCCC(=O)NCCS
- H(+) [hydron]: CHEBI:15378; formula H, charge 1; SMILES [H+]
Reaction SMILES (left to right): [1*]C(=O)SCCNC(=O)CCNC(=O)[C@H](O)C(C)(C)COP(=O)([O-])OP(=O)([O-])OC[C@H]1O[C@@H](N2C=NC3=C2N=CN=C3N)[C@H](O)[C@@H]1OP(=O)([O-])[O-].*N[C@@H](CCCC[NH3+])C(*)=O>>*N[C@@H](CCCCNC(*)=O)C(*)=O.CC(C)(COP(=O)([O-])OP(=O)([O-])OC[C@H]1O[C@@H](N2C=NC3=C2N=CN=C3N)[C@H](O)[C@@H]1OP(=O)([O-])[O-])[C@@H](O)C(=O)NCCC(=O)NCCS.[H+]
Status: approved, chemically balanced.
Gene Ontology function: GO:0140186 protein N-acyltransferase activity
General form of 14 reaction(s):
- glutaryl-CoA + L-lysyl-[protein] = N(6)-glutaryl-L-lysyl-[protein] + CoA + H(+) (RHEA:18009)
- L-lysyl-[protein] + acetyl-CoA = N(6)-acetyl-L-lysyl-[protein] + CoA + H(+) (RHEA:45948)
- (2E)-butenoyl-CoA + L-lysyl-[protein] = N(6)-(2E)-butenoyl-L-lysyl-[protein] + CoA + H(+) (RHEA:53908)
- butanoyl-CoA + L-lysyl-[protein] = N(6)-butanoyl-L-lysyl-[protein] + CoA + H(+) (RHEA:53912)
- propanoyl-CoA + L-lysyl-[protein] = N(6)-propanoyl-L-lysyl-[protein] + CoA + H(+) (RHEA:54020)
- tetradecanoyl-CoA + L-lysyl-[protein] = N(6)-tetradecanoyl-L-lysyl-[protein] + CoA + H(+) (RHEA:59752)
- L-lysyl-/S-(2E,6E,10E)-geranylgeranyl-L-cysteinyl-[protein] + octadecanoyl-CoA = N(6)-octadecanoyl-L-lysyl-/S-(2E,6E,10E)-geranylgeranyl-L-cysteinyl-[protein] + CoA + H(+) (RHEA:59764)
- L-lysyl-/S-(2E,6E,10E)-geranylgeranyl-L-cysteinyl-[protein] + hexadecanoyl-CoA = N(6)-hexadecanoyl-L-lysyl-/S-(2E,6E,10E)-geranylgeranyl-L-cysteinyl-[protein] + CoA + H(+) (RHEA:59768)
- L-lysyl-/S-(2E,6E,10E)-geranylgeranyl-L-cysteinyl-[protein] + dodecanoyl-CoA = N(6)-dodecanoyl-L-lysyl-/S-(2E,6E,10E)-geranylgeranyl-L-cysteinyl-[protein] + CoA + H(+) (RHEA:59796)
- L-lysyl-/S-(2E,6E,10E)-geranylgeranyl-L-cysteinyl-[protein] + decanoyl-CoA = N(6)-decanoyl-L-lysyl-/S-(2E,6E,10E)-geranylgeranyl-L-cysteinyl-[protein] + CoA + H(+) (RHEA:59800)
- benzoyl-CoA + L-lysyl-[protein] = N(6)-benzoyl-L-lysyl-[protein] + CoA + H(+) (RHEA:83531)
- isonicotinyl-CoA + L-lysyl-[protein] = N(6)-isonicotinyl-L-lysyl-[protein] + CoA + H(+) (RHEA:83539)
- 2-methylpropenoyl-CoA + L-lysyl-[protein] = N(6)-methacrylyl-L-lysyl-[protein] + CoA + H(+) (RHEA:83547)
- 2-methylpropanoyl-CoA + L-lysyl-[protein] = N(6)-isobutanoyl-L-lysyl-[protein] + CoA + H(+) (RHEA:85279)
